Pathway figure: Schematic diagram of key genes and metabolites in the phenylalanine metabolic pathway involved in maize the response to F
Paper: Transcriptomic and Metabolomic Analyses Reveal the Role of Phenylalanine Metabolism in the Maize Response to Stalk Rot Caused by Fusarium proliferatum. Jianjun Sun, et al. Int J Mol Sci. 2024 Feb;25(3). PMC10855574, F9
Text mining of the figure suggests these Homo sapiens genes: PDC, PNKD, PPAT, COASY, AVP, ADH1A, ADH1B, ADH1C, ADH4, ADH5, ADH6, ADH7, ADHFE1, PAM, LRIT1, SHCBP1

Caption: The schematic diagram of key genes and metabolites in the phenylalanine metabolic pathway involved in maize the response to F. proliferatum. CM, chorismate mutase; PDT, prephenate dehydratase; PPAT, prephenate aminotransferase; ADH, arogenate dehydrogenase; HPPAT, 4-hydroxyphenylpyruvate aminotransferase; ADT, arogenate dehydratase; PPYAT, phenylpyruvate aminotransferase; PDC, p-coumaric acid decarboxylase; TDC, tyrosine decarboxylase; PAL, phenylalanine ammonia lyase; C4H, cinnamate 4-hydroxylase
